Reaction: L-alanine (MNXM1105732) + Pimeloyl-[acyl-carrier protein] (MNXM727686) = CO2 (MNXM13) + (8S)-8-amino-7-oxononanoate (MNXM726864) + Acyl-carrier protein (MNXM740694)
Not balanced or not checked.
Compounds:
- L-alanine (MNXM1105732; chebi:57972), C3H7NO2, charge 0, SMILES C[C@H]([NH3+])C(=O)[O-]
- Pimeloyl-[acyl-carrier protein] (MNXM727686; keggC:C19845), C7H11O3S*, charge 0, SMILES [*]SC(=O)CCCCCC(=O)O
- CO2 (MNXM13; chebi:16526), CO2, charge 0, SMILES O=C=O
- (8S)-8-amino-7-oxononanoate (MNXM726864; chebi:149468), C9H17NO3, charge 0, SMILES C[C@H]([NH3+])C(=O)CCCCCC(=O)[O-]
- Acyl-carrier protein (MNXM740694; keggC:C00229), H4S*, charge 0, SMILES [H]S[*]([H])([H])[H]

The same reaction in each source database:
- KEGG: Pimeloyl-[acyl-carrier protein] + L-Alanine <=> 8-Amino-7-oxononanoate + Acyl-carrier protein + CO2

Names: pimeloyl-[acyl-carrier protein]:L-alanine C-pimeloyltransferase (decarboxylating); 8-amino-7-oxononanoate synthase
EC numbers: 2.3.1.47 (8-amino-7-oxononanoate synthase)
Source identifiers: KEGG R10124
MetaNetX MNXR152991
